valdecoxib
Rattus norvegicus, Comparative Toxicogenomics Database, MeSH C406224

Valdecoxib results in increased expression of mRNA:
- ABCB1, Abcb4, Abcc2, Abcc3, Abcg5, Abhd4, Acat2, Acbd6, Aco1, Acot2, Acot4, Actl6a, Adamtsl4, Adrm1, Ahsa1, Aig1, Akr1c14, Akr1c8, Akr7a3, Alas1, Aldh1a1, Als2cl, Ankle2, Anxa7, Ap2m1, Apeg3, App, Arhgap8, Arpp19, Asnsd1, Atg4d, Atic, Atp6v1g1, Aup1, Baz1a, Bbc3, Bcar3, Blvrb, Bnip3, Bola1, C1qtnf1, C20h6orf89, Prmt2ip, Cacybp, Cadm1, Ca8, Cav2, Cavin3, Cbr1, Ccdc28a, Ccdc47, Cct2, Cct3, Cct4, Cct5, Cct6a, Cct7, Cct8, Cdkn2aip, Cep83, Ces2, Chchd6, Chmp4c, Chordc1, Chtf8, Ciao2b, Clec14a, Cltb, Cmas, Cndp2, Cops5, Cox19, Cp, Crat, Creb3, Creg1, Crim1, Cryl1, Ctf1, Ctsd, Ctsl, Ctss, Cxcl1, Cyb5a, Cyp1a1, Cyp1a2, Cyp2b1, Cyp2c6, Cyp3a18, Cyp3a23-3a1, Cyp3a9, Cyp4a3, Cyp51, Dcaf6, Dennd2a, Dennd4c, Dgkd, Dsc2, Dusp5, Dynll1, Ebna1bp2, Ebpl, Ech1, Eci1, Ecpas, Efna1, Egr1, Eif1ax, Eif2a, Eif4g1, Eif5, Epb41l5, Ephx1, Etv3, Exo5, Timcc, Fam3a, Fastkd2, Fbl, Fdps, Fkbp3, Fkbp5, Flcn, Flot1, Fzd7, Gaa, Gabarapl1, Gclc, Gclm, Gda, Ggh, Gja1, Gjb2, Gpx2, Grpel2, Gsr, Gss, Gsta3, Gstm4, Gtf2h1, Hcfc2, Hdgf, Hibch, Hikeshi, Hirip3, Hlcs, Hmgcs1, Hmgn1, Hmgn3, Hsdl2 (PMID 24136188)
- Hsp90aa1, Hsp90ab1, Hspb1, Hspb8, Hsph1, Htatip2, Ide, Idi1, Ifitm3, Ift25, Il13ra1, Impact, Inmt, Insig2, Ipo4, Irak1, Isyna1, Jpt1, Junb, Kcmf1, Kcnj8, Keap1, Kif21a, Klhl24, Kmt2a, Krt8, Kxd1, Kyat1, Lamtor1, Lbp, Lgals3, Lgals8, Lipa, Lmnb1, Lpar6, Lrrfip1, Lss, Ltbr, Luc7l1, Lysmd2, Mafk, Mal2, Malsu1, Manba, Map2k2, Marchf5, Mcoln1, Mdm2, Me1, Meox2, Mgll, Mgst2, Midn, Mllt10, Mmgt1, Mospd2, Mpc2, Mphosph8, Mrpl14, Mrpl38, Mrpl49, Mrpl51, Mrpl55, Mrps18b, Mrps27, Msmo1, Mvk, Naa10, Nap1l1, Ncald, Nedd9, Nhp2, Nmi, Nploc4, Nqo1, Nr1d2, Nsfl1c, Nsmce1, Nt5dc1, Nudc, Odc1, Osgin1, P4ha1, Paics, Parp1, Parvb, Pcgf6, Pdp2, Pelo, Pfdn2, Phgdh, Phlda2, Pi4k2b, Pir, Pisd, Pla2g12a, Plaa, Plekha5, Plpp2, Pls3, Pmm1, Pno1, Pnpla7, Polr3g, Por, Ppid, Ppp1r14b, Ppp2r1b, Prpf19, Prps1, Psip1, Psma1, Psma2, Psma3, Psma4, Psma5, Psma6, Psma7, Psmb1, Psmb10, Psmb2, Psmb3, Psmb4, Psmb5, Psmb6, Psmb7, Psmc1, Psmc2, Psmc3, Psmc4, Psmc5, Psmc6, Psmd1, Psmd11, Psmd12, Psmd13, Psmd14, Psmd2, Psmd3, Psmd4, Psmd5, Psmd6, Psmd7, Psmd8, Psme4, Ptdss2, Ptges3, Ptpn21, Rab30, Rab5if (PMID 24136188)
- Rad23b, Ran, Rangrf, Rapgef4, Raph1, Rb1cc1, Rbbp6, Rbbp8, Rbis, Rbm5, Rbpms, Rbx1, Rell1, Rex1bd, Rexo2, Rfc2, Rhpn2, Sbno1, Sbno2, Sc5d, Scarb2, Scn1b, Sephs1, Sertad3, Setd4, Sfmbt1, Sgf29, Sgpl1, Shc1, Sik2, Slc16a7, Slc17a3, Slc22a5, Slc25a12, Slc25a37, Slc35e3, Slc39a10, Slc3a2, Slc43a1, SLCO1A2, Snrnp48, Snrpa, Snrpd3, Snrpg, Sod2, Spryd7, Sptan1, Sptbn2, Sqle, Srd5a3, Srebf2, Sri, Srm, Stard3nl, Stat3, Stbd1, Stip1, Tbc1d15, Tbl3, Tcp1, Tex2, Tfam, Timm10b, Timm29, Tkt, Tlcd4, Tm2d3, Tmem132a, Tmem135, Tmem259, Cdc50b, Tnfrsf1a, Tnpo1, Tpm1, Trib3, Trim37, Ttc27, Tuba1c, Tuba4a, Tubb4b, Txn1, Txnl1, Txnrd1, Ube4b, Ubqln1, Ubqln2, Ubr3, Ubxn2a, Ubxn4, Ufd1, Ugdh, UGT1A6, Ugt2a1, UGT2B17, Unc5cl, Unkl, Uri1, Usp14, Usp33, Usp5, Vav2, Vcp, Vegfb, Vnn1, Vps26a, Vwa8, Wwc1, Xpot, Yars2, Zan, Zdhhc2, Zfand2a, Zfand5, Zfp292, Zfp36l2, Zfp593, Zrsr2-ps1, Zwint (PMID 24136188)

Valdecoxib results in decreased expression of mRNA:
- Aadac, Abcc8, Abcc9, Acaca, Acly, Acot13, Acox3, Acsl5, Adam15, Adamts9, Adgrv1, Adh1c, Adhfe1, Adipor2, Agxt, Akap8l, Akr1c1, Aldh1b1, ANKHD1-EIF4EBP3, Aplp2, Apmap, Apoa4, Apob, Apoc4, Aqp9, Arhgef19, Arl6ip1, Arnt, Asb1, Ass1, Atp1a1, Atp2b2, Atrn, Avpr1a, Bbox1, Bcl6b, Bhmt, Bmf, Bmp1, Bpgm, Ca14, Ca3, Ca5a, Cby1, Cd1d1, Cd81, Cd99l2, Cdip1, Cdkn3, Cdo1, Cebpa, Cela1, Chdh, Cidec, Cited2, Cldn2, Cmtm6, Cmya5, Coq10a, Cps1, Crem, Cryz, Csad, Csnk1d, Csrp1, Cth, Cyp17a1, Cyp2d4, Cyp2t1, Cyp7a1, Cyp8b1, Daam1, Ddit4, Dexi, Dgat2, Dmgdh, Dpt, Dpyd, Dusp1, Edem1, Egfr, Eif2ak3, Eif3a, Elovl5, Elovl6, Enpep, Errfi1, Ethe1, Extl1, Faah, Fabp5, Fads2, Fam117b, Mims2, Fasn, Fggy, Fmo1, Foxa1, G6pc1, Galm, Ggcx, Ghr, Gldc, Glrx, Gls2, Glud1, Glul, Gm2a, Gnmt, Gns, Golph3l, Got1, Gpam, Gpcpd1, Gpd1, Gpld1, Gpt2, Gulo, H4c8, Hao2, Hdac11, Hdac2, Herpud1, Hes6, Hmgn2, Hoga1, Hsd17b13, Hyal3, Igfbp3, Igha, Inhbc, Inhbe, Ip6k2, Irs3, Islr, Isoc2b, Ivd, Kdsr, Khk, Klf15, Klrg1, L3hypdh, Lama3, Lbh, Lcmt1, Lhpp, Lipc, Lmo7, Lrat, Lrp11 (PMID 24136188)
- Lrp3, Lrp5, Lrp6, Lrrc8b, Lyst, Macrod1, Mafb, Mapkapk2, Marchf2, Mdh1, Mdp1, Mfsd2a, Mgat4b, Mgst3, Mia2, Mknk2, Mkrn1, Mpc1, Mtmr7, Myl9, Myo1b, Nectin2, Nipsnap1, Nnt, Noct, Nr3c1, Nrbf2, Nrep, Nupr1, Nusap1, Oaf, Oat, Ogn, Olr59, Osbpl11, Otc, Otub2, Pc, Pck1, Pde4b, Pdk1, Pdk2, Per1, Per2, Pfkfb1, Pgrmc2, Phlda3, Phtf1, Phyh, Pigp, Pik3c2g, Pkdcc, Pklr, Pld1, Plpp3, Plxna2, Pnpla3, Ppp1r3b, Ppp2r5e, Prcp, Prodh1, Ptgis, Ptgr1, Ptprd, Ptprn, Pttg1, Pygl, Pyroxd2, Qprt, R3hdm2, Rab40b, Rarb, Rb1, Rbp1, Rcan1, Rdh5, Rgn, Rmdn2, Rnase4, Rorc, Rpa1, Rprm, Rrm2, S1pr1, Samd11, Sardh, Scd, Sds, Sdsl, Sectm1b, Serpinf1, Sesn1, Sesn2, Sez6, Sirt3, Sirt5, Slc22a8, Slc25a15, Slc25a23, Slc25a25, Slc2a2, Slc2a5, Slc31a1, Slc34a2, Slc37a4, Slc45a3, Slc46a1, Slc4a1, Slc6a12, Slco2a1, Slco2b1, Smim1, Smoc1, Smyd4, Snx11, Spink1, Srebf1, St6gal1, St8sia3, Stac3, Stag1, Stard5, Steap3, Sult1a1, Suox, Sytl2, Tat, Thnsl2, Thrsp, Tkfc, Tle3, Tmcc1, Tmem218, Tom1, Trim5, Tsc22d1, Tsc22d3, Tspyl4, Uap1, Ube2c, Uox, Usp2, Veph1, Wdr33, Wdr6, Xiap, Xpc, Xpnpep2, Zfp189, Zfp266 (PMID 24136188)
- Zfp354a (PMID 24136188)

Valdecoxib results in increased expression of:
- Ifng, Il6, Tnf (PMID 24136188)

Effects on cell and tissue processes:
- valdecoxib results in increased reactive oxygen species biosynthetic process, in Liver (PMID 24136188)
